Enzyme: ABC-type maltose transporter
EC 7.5.2.1
Class: Translocases > Catalysing the translocation of carbohydrates and their derivatives > Linked to the hydrolysis of a nucleoside triphosphate
Systematic name: ATP phosphohydrolase (ABC-type, maltose-importing)
Also called: maltose ABC transporter; maltose-transporting ATPase

## Reaction
* ATP + H2O + maltose-[maltose-binding protein][side 1] = ADP + phosphate + maltose[side 2] + [maltose-binding protein][side 1]

## Substrates
* ATP; H2O; maltose-[maltose-binding protein][side 1]

## Products
* ADP; phosphate; maltose[side 2]; [maltose-binding protein][side 1]

## Comment
* An ATP-binding cassette (ABC) type transporter, characterized by the presence of two similar ATP-binding domains/proteins and two integral membrane domains/proteins. The enzyme, found in bacteria, interacts with an extracytoplasmic substrate binding protein and mediates the import of maltose and maltose oligosaccharides.

## History
* EC 7.5.2.1 created 2000 as EC 3.6.3.19, transferred 2018 to EC 7.5.2.1

## References
* Higgins CF. ABC transporters: from microorganisms to man. Annu Rev Cell Biol 8:67-113 (1992) PMID:1282354
* Dassa E and Muir S. Membrane topology of MalG, an inner membrane protein from the maltose transport system of Escherichia coli. Mol Microbiol 7:29-38 (1993) PMID:8437518
* Kuan G et al. Phylogenetic analyses of the ATP-binding constituents of bacterial extracytoplasmic receptor-dependent ABC-type nutrient uptake permeases. Res Microbiol 146:271-8 (1995) PMID:7569321
* Saier MH Jr. Molecular phylogeny as a basis for the classification of transport proteins from bacteria, archaea and eukarya. Adv Microb Physiol 40:81-136 (1998) PMID:9889977
* Griffiths JK and Sansom CE. In: The Transporter Factsbook. San Diego: Academic Press; 1998.
